iECSE_1348: Exchange
Organism: Escherichia coli SE11
5 reactions and 6 genes.

- O-Acetyl-L-serine + Thiosulfate -> Acetate + S-Sulfo-L-cysteine in the cytosol. O-acetyl-L-serine sulfhydrylase (EC 2.5.1.47), encoded by ECSE_2711. Rhea 30891, 30893; KEGG R03132; MetaNetX MNXR95415.
- 2-Hydroxyhepta-2-4-dienedioate <-> 2-Oxohept-3-ene-1,7-dioate in the cytosol. 2-hydroxyhepta-2,4-diene-1,7-dioate isomerase, encoded by ECSE_4629. MetaNetX MNXR143163.
- 2 Reduced glutathione + Hydrogen peroxide -> Oxidized glutathione + 2 H2O in the cytosol. Glutathione peridoxase (EC 1.11.1.9), encoded by ECSE_1835. Rhea 16833, 16836; KEGG R00274; MetaNetX MNXR100446.
- 2 GTP -> Cyclic diguanosine monophosphate + 2 Diphosphate in the cytosol. Diguanylate cyclase, encoded by ECSE_1605 or ECSE_1604. MetaNetX MNXR97353.
- Agmatine [periplasm] + Putrescine [cytosol] <-> Agmatine [cytosol] + Putrescine [periplasm]. Agmatine/putrescine antiporter (periplasm), encoded by ECSE_0640. MetaNetX MNXR95553.